RHEA:34331: indole-3-pyruvate monooxygenase

Enzyme classification: EC 1.14.13.168, indole-3-pyruvate monooxygenase
Equation: indole-3-pyruvate + NADPH + O2 + H(+) = (indol-3-yl)acetate + CO2 + NADP(+) + H2O
Participants:
- indole-3-pyruvate [3-(indol-3-yl)pyruvate]: CHEBI:17640; formula C11H8NO3, charge -1; SMILES O=C([O-])C(=O)Cc1c[nH]c2ccccc12
- NADPH [NADPH(4−)]: CHEBI:57783; formula C21H26N7O17P3, charge -4; SMILES NC(=O)C1=CN([C@@H]2O[C@H](COP(=O)([O-])OP(=O)([O-])OC[C@H]3O[C@@H](n4cnc5c(N)ncnc54)[C@H](OP(=O)([O-])[O-])[C@@H]3O)[C@@H](O)[C@H]2O)C=CC1
- O2 [dioxygen]: CHEBI:15379; formula O2, charge 0; SMILES O=O
- H(+) [hydron]: CHEBI:15378; formula H, charge 1; SMILES [H+]
- (indol-3-yl)acetate [indole-3-acetate]: CHEBI:30854; formula C10H8NO2, charge -1; SMILES O=C([O-])Cc1c[nH]c2ccccc12
- CO2 [carbon dioxide]: CHEBI:16526; formula CO2, charge 0; SMILES O=C=O
- NADP(+) [NADP(3−)]: CHEBI:58349; formula C21H25N7O17P3, charge -3; SMILES NC(=O)c1ccc[n+]([C@@H]2O[C@H](COP(=O)([O-])OP(=O)([O-])OC[C@H]3O[C@@H](n4cnc5c(N)ncnc54)[C@H](OP(=O)([O-])[O-])[C@@H]3O)[C@@H](O)[C@H]2O)c1
- H2O [water]: CHEBI:15377; formula H2O, charge 0; SMILES O
Reaction SMILES (left to right): O=C([O-])C(=O)CC1=CNC2=C1C=CC=C2.NC(=O)C1=CN([C@@H]2O[C@H](COP(=O)([O-])OP(=O)([O-])OC[C@H]3O[C@@H](N4C=NC5=C4N=CN=C5N)[C@H](OP(=O)([O-])[O-])[C@@H]3O)[C@@H](O)[C@H]2O)C=CC1.O=O.[H+]>>O=C([O-])CC1=CN/C2=C\C=C/C=C\12.O=C=O.NC(=O)C1=CC=C[N+]([C@@H]2O[C@H](COP(=O)([O-])OP(=O)([O-])OC[C@H]3O[C@@H](N4C=NC5=C4N=CN=C5N)[C@H](OP(=O)([O-])[O-])[C@@H]3O)[C@@H](O)[C@H]2O)=C1.[H]O[H]
Status: approved, chemically balanced.
Gene Ontology function: GO:0103075 indole-3-pyruvate monooxygenase activity
Cross-references: MetaCyc RXNDQC-2; KEGG R10181

Enzymes curated in Swiss-Prot (15 proteins, 3 organisms):
- Arabidopsis thaliana (Mouse-ear cress): YUC3, Probable indole-3-pyruvate monooxygenase YUCCA3 (O23024); YUC7, Probable indole-3-pyruvate monooxygenase YUCCA7 (O49312); YUC9, Probable indole-3-pyruvate monooxygenase YUCCA9 (O64489); YUC6, Indole-3-pyruvate monooxygenase YUCCA6 (Q8VZ59; experimental; PMID:17885085, PMID:23188833); YUC10, Probable indole-3-pyruvate monooxygenase YUCCA10 (Q9FVQ0); YUC4, Probable indole-3-pyruvate monooxygenase YUCCA4 (Q9LFM5; experimental; PMID:22233288); YUC5, Probable indole-3-pyruvate monooxygenase YUCCA5 (Q9LKC0); YUC11, Probable indole-3-pyruvate monooxygenase YUCCA11 (Q9LPL3); YUC2, Indole-3-pyruvate monooxygenase YUCCA2 (Q9SVQ1; experimental; PMID:22025724); YUC8, Probable indole-3-pyruvate monooxygenase YUCCA8 (Q9SVU0); YUC1, Probable indole-3-pyruvate monooxygenase YUCCA1 (Q9SZY8)
- Oryza sativa subsp. japonica (Rice): YUCCA1, Indole-3-pyruvate monooxygenase YUCCA1 (A0A0P0V5U9; curator inference; PMID:17220367); YUCCA8, Indole-3-pyruvate monooxygenase YUCCA8 (Q10RE2; experimental; PMID:28829777); YUCCA4, Indole-3-pyruvate monooxygenase YUCCA4 (Q9LG41; curator inference; PMID:29915329)
- Oryza sativa subsp. indica (Rice): YUCCA8, Indole-3-pyruvate monooxygenase YUCCA8 (B8ANW0; by similarity)

Literature: PMID:22155950, PMID:22025724, PMID:17885085, PMID:22233288, PMID:23188833
